EC 1.7.1.3: nitrate reductase (NADPH) (BRENDA) (part 2 of 2)

Protein in Ogataea angusta: YNR1 (P49050) [Barbier 2005]; studied in [Fischer 2005]
Substrates and products in Ogataea angusta: 2 ferricyanide + NADPH -> 2 ferrocyanide + NADP+ + H+ [Barbier 2005]; nitrate + NADPH -> nitrite + NADP+ + H2O [Barbier 2005, Fischer 2005]
Cofactors in Ogataea angusta: FAD [Barbier 2005, Fischer 2005]; heme [Barbier 2005, Fischer 2005]; NADPH [Barbier 2005, Fischer 2005]
Metals and ions in Ogataea angusta: Fe [Barbier 2005, Fischer 2005]; Molybdenum [Barbier 2005, Fischer 2005]
kcat in Ogataea angusta: 215 s-1 for NADPH [Barbier 2005]; 618 s-1 for ferricyanide [Barbier 2005]
Subunits in Ogataea angusta: homodimer (2 * 102000) [Barbier 2005]
Molecular weight in Ogataea angusta: 102000 Da (2 * 102000) [Barbier 2005]; 204000 Da [Barbier 2005]
Organic solvents in Ogataea angusta: Glycerol (enzyme activity is strongly negatively impacted by increase in solution viscosity using 50% glycerol) [Barbier 2005]
Crystal structure in Ogataea angusta: vapor diffusion against a reservoir of solution 7 from the Hampton Crystal Screen II [Fischer 2005]
Cloning in Ogataea angusta: expressed in Pichia pastoris [Fischer 2005]
Purification in Ogataea angusta: immobilized metal affinity chromatography and SourceQ15 column anion exchange chromatography [Fischer 2005]
Names used in Ogataea angusta: NaR1 [Barbier 2005]; assimilatory NADPH:nitrate reductase [Fischer 2005]; NADPH:nitrate reductase [Fischer 2005]; NADPH:NR [Fischer 2005]

Protein in Priestia megaterium: A0A8D3X5C3, A0A8D3X5J3 (A0A8D3X5C3 i.e catalytic subunit NasC, A0A8D3X5J3 i.e. electron transfer subunit NasD) [Chu 2017]
Substrates and products in Priestia megaterium: NAD(P)H + H+ + nitrate -> NAD(P)+ + nitrite + H2O [Chu 2017]; reduced methyl viologen + nitrate -> oxidized methyl viologen + nitrite + H2O (the optimum electron donor is methyl viologen plus Na2S2O4) [Chu 2017]
Metals and ions in Priestia megaterium: Al3+ (1 mM, 113% of initial activity) [Chu 2017]; Ca2+ (1 mM, 136% of initial activity) [Chu 2017]; Fe2+ (1 mM, 137% of initial activity) [Chu 2017]; Mg2+ (1 mM, 120% of initial activity) [Chu 2017]; Mn2+ (1 mM, 114% of initial activity) [Chu 2017]; not inhibitory nor activating: Ba2+, Zn2+, EDTA [Chu 2017]
Inhibitors (-) in Priestia megaterium: Cu2+ (1 mM, 76% of initial activity) [Chu 2017]; not inhibitory nor activating: Ba2+, Zn2+, EDTA [Chu 2017]
KM in Priestia megaterium: 0.67 mM for nitrate (pH 7.1, 30°C) [Chu 2017]
Subunits in Priestia megaterium: x * 87300, electron transfer subunit, x * 80500 catalytic subunit, SDS-PAGE [Chu 2017]
pH optimum in Priestia megaterium: 6.2 [Chu 2017]
pH range in Priestia megaterium: 6.5 (more than 99% of maximum activity) [Chu 2017]
Temperature optimum in Priestia megaterium: 35 °C [Chu 2017]
Temperature range in Priestia megaterium: 40 °C (more than 90% of maximum activity) [Chu 2017]
Cloning in Priestia megaterium: expression in Escherichia coli [Chu 2017]

Protein in Bradyrhizobium sp.: Lupinus, strain USDA 3045 [Polcyn 2003]
Substrates and products in Bradyrhizobium sp.: nitrate + reduced benzyl viologen -> nitrite + benzyl viologen [Polcyn 2003]
Cofactors in Bradyrhizobium sp.: benzyl viologen [Polcyn 2003]
Activators (+) in Bradyrhizobium sp.: growth stimulation is higher on nitrate than on nitrite [Polcyn 2003]; NH4+ (slight activation of the enzyme under anaerobic conditions) [Polcyn 2003]
Inhibitors (-) in Bradyrhizobium sp.: intracellularly accumulated nitrite can inhibit nitrate uptake, addition of nitrite at concentrations above 5 mM is toxic and causes growth retardation [Polcyn 2003]; NH4+ (inhibits the enzyme under aerobic conditions) [Polcyn 2003]
Specific activity in Bradyrhizobium sp.: 0.02 µmol/min/mg (activity under aerobic conditions in presence of NH4+) [Polcyn 2003]; 0.1 µmol/min/mg (activity under aerobic conditions) [Polcyn 2003]; 0.3 µmol/min/mg (activity under anaerobic conditions) [Polcyn 2003]; 0.37 µmol/min/mg (activity under anaerobic conditions in presence of NH4+) [Polcyn 2003]
Source tissue in Bradyrhizobium sp.: cell culture (free-living cells, yeast extract/mannitol medium) [Polcyn 2003]
pH optimum in Bradyrhizobium sp.: 7.5 (assay at) [Polcyn 2003]
Temperature optimum in Bradyrhizobium sp.: a growth temperature above 20°C is required [Polcyn 2003]; 30 °C (assay at) [Polcyn 2003]
Names used in Bradyrhizobium sp.: nitrate reductase [Polcyn 2003]; NR [Polcyn 2003]

Protein in Fusarium oxysporum: studied in [Gholami-Shabani 2014]
Natural substrates and products in Fusarium oxysporum: nitrate + NADPH + H+ -> nitrite + NADP+ + H2O [Gholami-Shabani 2014]
Substrates and products in Fusarium oxysporum: nitrate + reduced methyl viologen -> nitrite + oxidized methyl viologen [Gholami-Shabani 2014]
Cofactors in Fusarium oxysporum: NADPH [Gholami-Shabani 2014]
Specific activity in Fusarium oxysporum: 177.1 µmol/min/mg (purified native enzyme, substrate nitrate, pH 7.2, 37°C) [Gholami-Shabani 2014]
Source tissue in Fusarium oxysporum: mycelium [Gholami-Shabani 2014]
Variants in Fusarium oxysporum: the purified native enzyme is successfully used for synthesis of silver nanoparticles in an NADPH-dependent manner using gelatin as a capping agent, analysis by X-ray diffraction, dynamic light scattering spectroscopy, and transmission and scanning electron microscopy, overview. 0.2 M Phosphate buffer, pH 7.2, 1 mM silver nitrate as the enzyme substrate, 0.1 mg gelatin as a capping agent, 1 mM 4-hydroxyquinoline as an electron carrier, 1 mM NADPH as enzyme cofactor, and 0.1 mg of purified fungal nitrate reductase are incubated at 25°C for 5 h. The stable nonaggregating nanoparticles are spherical in shape with an average size of 50 nm and a zeta potential of -34.3. The synthesized nanoparticles show a strong growth inhibitory antimicrobial activity against all tested human pathogenic fungi and bacteria, overview [Gholami-Shabani 2014]
Subunits in Fusarium oxysporum: heterotrimer (1 * 125000 + 1 * 60000 + 1 * 25000, SDS-PAGE) [Gholami-Shabani 2014]
Molecular weight in Fusarium oxysporum: 214000 Da (gel filtration) [Gholami-Shabani 2014]
pH optimum in Fusarium oxysporum: 7.2 (assay at) [Gholami-Shabani 2014]
Temperature optimum in Fusarium oxysporum: 45 °C [Gholami-Shabani 2014]
pH stability in Fusarium oxysporum: 5-9 (purified native nitrate reductase, maintaining 50% of its original activity) [Gholami-Shabani 2014]
Thermal stability in Fusarium oxysporum: 20-60 °C (purified native nitrate reductase, pH 7.2, maintaining 50% of its original activity) [Gholami-Shabani 2014]
Purification in Fusarium oxysporum: native enzyme 70fold by ultrafiltration, anion exchange chromatography, and gel filtration [Gholami-Shabani 2014]
Application in Fusarium oxysporum: medicine (the purified native enzyme is successfully used for synthesis of silver nanoparticles in an NADPH-dependent manner using gelatin as a capping agent, analysis by X-ray diffraction, dynamic light scattering spectroscopy, and transmission and scanning electron microscopy, overview. The stable nonaggregating nanoparticles are spherical in shape with an average size of 50 nm and a zeta potential of -34.3. The synthesized nanoparticles show a strong growth inhibitory antimicrobial activity against all tested human pathogenic fungi and bacteria, overview) [Gholami-Shabani 2014]; synthesis (the purified native enzyme is successfully used for synthesis of silver nanoparticles in an NADPH-dependent manner using gelatin as a capping agent, analysis by X-ray diffraction, dynamic light scattering spectroscopy, and transmission and scanning electron microscopy, overview. The stable nonaggregating nanoparticles are spherical in shape with an average size of 50 nm and a zeta potential of -34.3. The synthesized nanoparticles show a strong growth inhibitory antimicrobial activity against all tested human pathogenic fungi and bacteria, overview) [Gholami-Shabani 2014]

Protein in Funaria hygrometrica: Hedw. [Padidam  1991]
Natural substrates and products in Funaria hygrometrica: nitrate + NADPH -> nitrite + NADP+ + H2O [Padidam  1991]
Substrates and products in Funaria hygrometrica: nitrate + NADPH -> nitrite + NADP+ + H2O (associated cytochrome c reductase activity) [Padidam  1991]
Metals and ions in Funaria hygrometrica: NH4+ (represses the intracellular NO3- assimilation, which is required for the induction and maintenace of NADPH nitrate reductase, enzyme is regulated by NH4+ at the transcriptional level) [Padidam  1991]
KM in Funaria hygrometrica: 0.012-0.015 mM for nitrate [Padidam  1991]
Source tissue in Funaria hygrometrica: chloronema [Padidam  1991]
Subunits in Funaria hygrometrica: tetramer (4 * 116000) [Padidam  1991]
Molecular weight in Funaria hygrometrica: 116000 Da (4 * 116000) [Padidam  1991]; 450000 Da (native gel electrophoresis) [Padidam  1991]
pH optimum in Funaria hygrometrica: 7.5 (assay at) [Padidam  1991]
Temperature optimum in Funaria hygrometrica: 30 °C (assay at) [Padidam  1991]
Stability in Funaria hygrometrica: loss of activity with ammonium chloride or ammonium nitrate at 10 mM to growing cells, faster decay in washed and resuspended cells [Padidam  1991]
Storage in Funaria hygrometrica: half life of about 2 h with ammonium sulfate or ammonium chloride as sole N-source [Padidam  1991]

Protein in Tilia platyphyllos: nr1 (Q8H1T7) (gene tpnr1) [Guescini 2003]
Natural substrates and products in Tilia platyphyllos: nitrate + NADPH -> nitrite + NADP+ (enzyme is involved in nitrate assimilation) [Guescini 2003]
Substrates and products in Tilia platyphyllos: nitrate + NADPH -> nitrite + NADP+ [Guescini 2003]
Cofactors in Tilia platyphyllos: NADPH (dependent on) [Guescini 2003]
Specific activity in Tilia platyphyllos: 0.0014 µmol/min/mg (root) [Guescini 2003]; 0.003 µmol/min/mg (ectomycchorizae) [Guescini 2003]
Source tissue in Tilia platyphyllos: ectomycorrhiza (symbiosis with Tuber borchii, mycelium) [Guescini 2003]; the enzymatic activity is increased in root ectomycchorizae in symbiosis with the fungus Tuber borchii, while the expression of the endogenous enzyme is decreased [Guescini 2003]; root (non-inoculated) [Guescini 2003]
pH optimum in Tilia platyphyllos: 7.4 (assay at) [Guescini 2003]
Cloning in Tilia platyphyllos: gene tpnr1, DNA sequence determination and analysis, construction of a cDNA library [Guescini 2003]
Names used in Tilia platyphyllos: nitrate reductase [Guescini 2003]

Protein in Tuber borchii: nr1 (Q8J259) (gene tbnr1, ascomycete) [Guescini 2003]
Natural substrates and products in Tuber borchii: nitrate + NADPH -> nitrite + NADP+ (enzyme is involved in nitrate assimilation, it serves the nitrogen nutrition of the host plant of Tuber borchii in symbiosis) [Guescini 2003]
Substrates and products in Tuber borchii: nitrate + NADPH -> nitrite + NADP+ [Guescini 2003]
Cofactors in Tuber borchii: enzyme amino acid sequence contains a molybdate-cofactor, a cytochrome b5 heme, and a FAD binding domain [Guescini 2003]; NADPH (dependent on) [Guescini 2003]
Activators (+) in Tuber borchii: enzyme is nitrate-inducible [Guescini 2003]
Source tissue in Tuber borchii: ectomycorrhiza (symbiosis with Tilia platyphyllos, root) [Guescini 2003]; the enzyme expression and activity is increased in ectomycchorizae in symbiosis with Tilia platyphyllos [Guescini 2003]; mycelium [Guescini 2003]
pH optimum in Tuber borchii: 7.4 (assay at) [Guescini 2003]
Cloning in Tuber borchii: gene tbnr1, DNA and amino acid sequence determination and analysis, expression analysis [Guescini 2003]
Names used in Tuber borchii: nitrate reductase [Guescini 2003]

Protein in Hordeum vulgare: L. cv. Steptoe nar1a and nar1a; nar7w genotypes [Savidov 1998]
Natural substrates and products in Hordeum vulgare: nitrate + NADPH -> nitrite + NADP+ + H2O (key enzyme in the assimilation path of nitrate to ammonium. Crude extracts possess endogenous NADPH regenerating systems capable of providing reducing equivalents for effective nitrate reduction in vitro) [Savidov 1998]
Substrates and products in Hordeum vulgare: nitrate + NADPH -> nitrite + NADP+ + H2O [Savidov 1998]
Cofactors in Hordeum vulgare: FAD [Savidov 1998]
Metals and ions in Hordeum vulgare: Molybdenum [Savidov 1998]
Inhibitors (-) in Hordeum vulgare: NADPH (elevated concentrations) [Savidov 1998]
pH optimum in Hordeum vulgare: 7.7 (assay at) [Savidov 1998]
Temperature optimum in Hordeum vulgare: 28 °C (assay at) [Savidov 1998]
Thermal stability in Hordeum vulgare: 10 °C (quite stable for at least 24 h) [Savidov 1998]

Protein in Hebeloma cylindrosporum: nar1 (Q9UVH6) (nar1; symbiotic basidomycete, 3 wild-type haploid strains, progenies of the HC1 dikaryotic strain GCA6, gene nar1) [Jargeat 2003]
Natural substrates and products in Hebeloma cylindrosporum: enzyme expression is regulated by different inorganic and organic nitrogen sources, e.g. nitrate, ammonium, urea and glutamate, regulatory mechanism of nitrate aquisition in ectomycchorizae, overview [Jargeat 2003]
Activators (+) in Hebeloma cylindrosporum: the nitrogen sources nitrate, glutamate, and urea induce enzyme expression, but ammonium represses it [Jargeat 2003]
Inhibitors (-) in Hebeloma cylindrosporum: the nitrogen sources nitrate, glutamate, and urea induce enzyme expression, but ammonium represses it [Jargeat 2003]
Source tissue in Hebeloma cylindrosporum: ectomycorrhiza [Jargeat 2003]; mycelium (nitrate-grown) [Jargeat 2003]
Cloning in Hebeloma cylindrosporum: gene nar1, DNA and amino acid sequence determination and analysis, expression study, gene nar1 is part of the nitrate assimilation gene cluster together with genes encoding a high-affinity nitrate transporter and a nitrite reductase, the intergenic region could also act as bidirectional promotor, organisation of coding sequences [Jargeat 2003]

Protein in Mycolicibacterium smegmatis: studied in [Tan 2021]; MSMEG_2837 (A0QW69) (isoform NarB) [Cardoso 2021]
Function in Mycolicibacterium smegmatis: physiological function (NarB, NarGHJI, MSMEG_2237 and MSMEG_6816 are not required for nitrate reduction as MSMEG_4206 serves as the sole assimilatory nitrate reductase) [Cardoso 2021]
Localisation in Mycolicibacterium smegmatis: cytoplasm [Tan 2021]
Application in Mycolicibacterium smegmatis: analysis (measuring in vitro nitrate reductase activity of assimilatory nitrate reductase enzymes from Mycolicibacterium smegmatis crude extract using both physiological and non-physiological electron donors. Product nitrite is converted to a water soluble red azo dye using sulfanilic acid and N-(1-naphthyl)ethylenediamine) [Tan 2021]
Names used in Mycolicibacterium smegmatis: MSMEG_2837 [Cardoso 2021]; narB [Cardoso 2021]

Protein in Aspergillus niger: studied in [Pinto 2003]
Substrates and products in Aspergillus niger: NADPH + nitrate -> NADP+ + nitrite [Pinto 2003]
Cofactors in Aspergillus niger: NADPH [Pinto 2003]
Application in Aspergillus niger: analysis (sequential injection analysis flow system for determination of nitrites and nitrates in human serum) [Pinto 2003]

Protein in Aspergillus nidulans biA-1: biA-1 [MacDonald 1974]
Natural substrates and products in Aspergillus nidulans biA-1: nitrate + NADPH -> nitrite + NADP+ + H2O [MacDonald 1974]
Substrates and products in Aspergillus nidulans biA-1: nitrate + NADPH -> nitrite + NADP+ + H2O (some mutants use hypoxanthine as nitrogen source, 4.5-S cytochrome-c reductase activity) [MacDonald 1974]

Protein in Neurospora crassa STA4: STA4 [Pan 1978]
Natural substrates and products in Neurospora crassa STA4: nitrate + NADPH -> nitrite + NADP+ + H2O (first step in the reduction of nitrate to ammonia, biosynthesis of amino acids and other nitrogen-containing cell constituents) [Pan 1978]
Substrates and products in Neurospora crassa STA4: nitrate + NADPH -> nitrite + NADP+ + H2O (4 activities: NADPH-nitrate reductase, FADH-nitrate reductase, reduced methyl viologen-nitrate reductase and NADPH-cytochrome c reductase) [Pan 1978]

Protein in Neurospora crassa 5297a: 5297a [Nason 1953]
Natural substrates and products in Neurospora crassa 5297a: nitrate + NADPH -> nitrite + NADP+ + H2O [Nason 1953]
Substrates and products in Neurospora crassa 5297a: nitrate + NADPH => nitrite + NADP+ + H2O (20-fold higher activity with NADPH than with NADH) [Nason 1953]

Protein in Tuber borchii Z43: nr1 (Q8J259) (gene tbnr1, ascomycete) [Guescini 2003]
Natural substrates and products in Tuber borchii Z43: nitrate + NADPH -> nitrite + NADP+ (enzyme is involved in nitrate assimilation, it serves the nitrogen nutrition of the host plant of Tuber borchii in symbiosis) [Guescini 2003]
Substrates and products in Tuber borchii Z43: nitrate + NADPH -> nitrite + NADP+ [Guescini 2003]

Protein in Fusarium oxysporum IRAN 31C: studied in [Gholami-Shabani 2014]
Natural substrates and products in Fusarium oxysporum IRAN 31C: nitrate + NADPH + H+ -> nitrite + NADP+ + H2O [Gholami-Shabani 2014]
Substrates and products in Fusarium oxysporum IRAN 31C: nitrate + reduced methyl viologen -> nitrite + oxidized methyl viologen [Gholami-Shabani 2014]

Protein in Priestia megaterium WSH-002: A0A8D3X5C3, A0A8D3X5J3 (A0A8D3X5C3 i.e catalytic subunit NasC, A0A8D3X5J3 i.e. electron transfer subunit NasD) [Chu 2017]
Substrates and products in Priestia megaterium WSH-002: NAD(P)H + H+ + nitrate -> NAD(P)+ + nitrite + H2O [Chu 2017]; reduced methyl viologen + nitrate -> oxidized methyl viologen + nitrite + H2O (the optimum electron donor is methyl viologen plus Na2S2O4) [Chu 2017]

Protein in Mycolicibacterium smegmatis ATCC 700084: MSMEG_2837 (A0QW69) (isoform NarB) [Cardoso 2021]

References:
[MacDonald 1974] MacDonald, D.W.; Cove, D.J. Studies on temperature-sensitive mutants affecting the assimilatory nitrate reductase of Aspergillus nidulans (1974), Eur. J. Biochem., 47, 107-110.
[Padidam  1991] Padidam , M.; Venkateswarlu, K.; Johri, M.M. Ammonium represses NADPH-nitrate reductase in the moss Funaria hygrometrica (1991), Plant Sci., 75, 185-194.
[Pan 1978] Pan, S.S.; Nason, A. Purification and characterization of homogeneous assimilatory reduced nicotinamide adenine dinucleotide phosphate-nitrate reductase from Neurospora crassa (1978), Biochim. Biophys. Acta, 523, 297-313.
[Nason 1953] Nason, A.; Evans, H.J. Triphosphopyridine nucleotide-nitrate reductase in Neurospora (1953), J. Biol. Chem., 202, 655-673.
[Savidov 1998] Savidov, N.A.; Alikulov, Z.A.; Lips, S.H. Identification of an endogenous NADPH-regenerating system coupled to nitrate reduction in vitro in plant and fungal crude extracts (1998), Plant Sci., 133, 33-45.
[Jargeat 2003] Jargeat, P.; Rekangalt, D.; Verner, M.C.; Gay, G.; Debaud, J.C.; Marmeisse, R.; Fraissinet-Tachet, L. Characterisation and expression analysis of a nitrate transporter and nitrite reductase genes, two members of a gene cluster for nitrate assimilation from the symbiotic basidiomycete Hebeloma cylindrosporum (2003), Curr. Genet., 43, 199-205.
[Polcyn 2003] Polcyn, W.; Lucinski, R. Aerobic and anaerobic nitrate and nitrite reduction in free-living cells of Bradyrhizobium sp. (Lupinus) (2003), FEMS Microbiol. Lett., 226, 331-337.
[Guescini 2003] Guescini, M.; Pierleoni, R.; Palma, F.; Zeppa, S.; Vallorani, L.; Potenza, L.; Sacconi, C.; Giomaro, G.; Stocchi, V. Characterization of the Tuber borchii nitrate reductase gene and its role in ectomycorrhizae (2003), Mol. Genet. Genomics, 269, 807-816.
[Pinto 2003] Pinto, P.C.A.G.; Lima, J.L.F.C.; Saraiva, M.L.M.F.d.S. Sequential injection analysis of nitrites and nitrates in human serum using nitrate reductase (2003), Clin. Chim. Acta, 337, 69-76.
[Barbier 2005] Barbier, G.G.; Campbell, W.H. Viscosity effects on eukaryotic nitrate reductase activity (2005), J. Biol. Chem., 280, 26049-26054.
[Fischer 2005] Fischer, K.; Barbier, G.G.; Hecht, H.J.; Mendel, R.R.; Campbell, W.H.; Schwarz, G. Structural basis of eukaryotic nitrate reduction: crystal structures of the nitrate reductase active site (2005), Plant Cell, 17, 1167-1179.
[Gholami-Shabani 2014] Gholami-Shabani, M.; Akbarzadeh, A.; Norouzian, D.; Amini, A.; Gholami-Shabani, Z.; Imani, A.; Chiani, M.; Riazi, G.; Shams-Ghahfarokhi, M.; Razzaghi-Abyaneh, M. Antimicrobial activity and physical characterization of silver nanoparticles green synthesized using nitrate reductase from Fusarium oxysporum (2014), Appl. Biochem. Biotechnol., 172, 4084-4098 .
[Tan 2021] Tan, W.; Shao, Z.; Zhao, G. In vitro nitrate reductase activity assay of Mycolicibacterium smegmatis crude extract (2021), Bio Protoc., 11, e4098 .
[Chu 2017] Chu, S.; Zhang, D.; Wang, D.; Zhi, Y.; Zhou, P. Heterologous expression and biochemical characterization of assimilatory nitrate and nitrite reductase reveals adaption and potential of Bacillus megaterium NCT-2 in secondary salinization soil (2017), Int. J. Biol. Macromol., 101, 1019-1028 .
[Cardoso 2021] Cardoso, N.C.; Papadopoulos, A.O.; Kana, B.D. Mycobacterium smegmatis does not display functional redundancy in nitrate reductase enzymes (2021), PLoS ONE, 16, e0245745 .